HK2-DT (Homo sapiens): relations recorded in Comparative Toxicogenomics Database
Pathway Commons computed the links between genes from records about chemicals. Many just mean that two genes share a chemical or a treatment in the cited papers.

HK2-DT controls expression of HK2 [PMID 33656867].
HK2-DT is affected by ozone [PMID 33656867].